MNXR105658: Y+LAT2 Utilized transport

Reaction: Na(+) (MNXM27) [side 1] + L-isoleucine (MNXM728337) [side 2] + L-serine (MNXM737787) [side 1] = Na(+) (MNXM27) [side 2] + L-isoleucine (MNXM728337) [side 1] + L-serine (MNXM737787) [side 2]
Mass and charge balanced. Transport between compartments.

The same reaction in each source database:
- BiGG r1731 (Y+LAT2 Utilized transport): Sodium [cytosol] + L-Serine [cytosol] + L-Isoleucine [extracellular] = L-Isoleucine [cytosol] + Sodium [extracellular] + L-Serine [extracellular]
- VMH r1731: Sodium [extracellular] + L-serine [extracellular] + L-isoleucine [cytosol] => Sodium [cytosol] + L-serine [cytosol] + L-isoleucine [extracellular]
